Type: protein
Organism: Homo sapiens

Targets:
- [this protein] up-regulates the activity of NfKb-p65/p50 (complex) (indirect). PMID 25309941
- [this protein] down-regulates the activity of CHEK1 (indirect). PMID 24260231
- [this protein] down-regulates Protein_synthesis (phenotype) (indirect). PMID 15829723
- [this protein] up-regulates AXIN1 by binding; acting in [this protein]/Axin/APC; target in [this protein]/Axin/APC. PMID 9734785, PMID 10318824
- [this protein] down-regulates EIF2B1 by binding. PMID 21798082
- [this protein] down-regulates EIF2B2 by binding. PMID 21798082
- [this protein] down-regulates EIF2B3 by binding. PMID 21798082
- [this protein] down-regulates EIF2B4 by binding. PMID 21798082
- [this protein] down-regulates EIF2B5 by binding. PMID 21798082
- [this protein] down-regulates MAP3K4 by binding. PMID 17726008
- [this protein] down-regulates MAPK14 by binding. PMID 17726008
- [this protein] is a component of [this protein]/Axin/APC (complex). PMID 9734785
- [this protein] up-regulates the activity of ACLY by phosphorylation at Ser451, Thr447. PMID 10653665
- [this protein] up-regulates the activity of AHR by phosphorylation at Ser689, Ser693, Ser727, Thr697, Ser436, Thr731, Ser444, Ser440, Ser723. PMID 34198826
- [this protein] up-regulates the quantity of APBB1 by phosphorylation at Thr579. PMID 28963516
- [this protein] up-regulates APC by phosphorylation; acting in [this protein]/Axin/APC; target in [this protein]/Axin/APC. PMID 10698523
- [this protein] up-regulates the activity of ARHGAP31 by phosphorylation at Thr789. PMID 17158447
- [this protein] stabilizes ATXN3 by phosphorylation at Ser256. PMID 17434145
- [this protein] up-regulates the activity of AXIN1 by phosphorylation at Thr481, Ser486. PMID 10581160
- [this protein] up-regulates AXIN1 by phosphorylation; acting in [this protein]/Axin/APC; target in [this protein]/Axin/APC. PMID 23579495
- [this protein] up-regulates BAX by phosphorylation at Ser163. PMID 15525785
- [this protein] up-regulates BCL2L12 by phosphorylation at Ser156. PMID 22262180
- [this protein] up-regulates the activity of BICD1 by phosphorylation at Thr597, Ser585. PMID 17139249
- [this protein] up-regulates BORA by phosphorylation at Ser278, Ser274. PMID 23442801
- [this protein] up-regulates the activity of CAP1 by phosphorylation at Ser308, Ser310. PMID 30123351
- [this protein] up-regulates the activity of CDH1 by phosphorylation at Ser847. PMID 10671552
- [this protein] stabilizes CDKN1B by phosphorylation at Ser160, Ser161. PMID 21439087
- [this protein] up-regulates the activity of CEBPA by phosphorylation at Thr226, Thr230. PMID 10567568
- [this protein] up-regulates the activity of CEBPB by phosphorylation at Thr235. PMID 22355693
- [this protein] up-regulates CEBPB by phosphorylation at Ser231, Thr226; target modified by phosphorylation:Ser237. PMID 22369944, PMID 17601773
- [this protein] up-regulates CIITA by phosphorylation at Ser373. PMID 17991736
- [this protein] up-regulates the activity of CREB1 by phosphorylation at Ser129. PMID 12162494
- [this protein] up-regulates CRMP1 by phosphorylation at Thr514, Ser518, Thr509. PMID 16611631
- [this protein] up-regulates the activity of DCX by phosphorylation at Ser332. PMID 21159948
- [this protein] up-regulates the activity of DNM1L by phosphorylation at Ser44, Ser40. PMID 25192600
- [this protein] up-regulates the activity of DPYSL3 by phosphorylation at Ser518, Thr509, Thr514. PMID 16611631
- [this protein] up-regulates the activity of DPYSL5 by phosphorylation at Thr516. PMID 25040932
- [this protein] up-regulates the activity of DROSHA by phosphorylation at Ser300, Ser302. PMID 25699712
- [this protein] up-regulates the activity of DZIP1 by phosphorylation. PMID 25860027
- [this protein] up-regulates ESR1 by phosphorylation at Ser102, Ser104, Ser118, Ser106. PMID 16076840
- [this protein] stabilizes ETS1 by phosphorylation at Ser269, Thr265. PMID 34023818
- [this protein] up-regulates the activity of FBXL21P by phosphorylation at Thr33. PMID 32937135
- [this protein] up-regulates FBXO4 by phosphorylation at Ser12. PMID 21242966
- [this protein] up-regulates the activity of FGF14 by phosphorylation at Ser226. PMID 32599005
- [this protein] up-regulates the activity of [this protein] by phosphorylation at Tyr216. PMID 14570592, PMID 20331603
- [this protein] up-regulates H1-5 by phosphorylation at Thr11. PMID 19136008
- [this protein] up-regulates the activity of HDAC3 by phosphorylation. PMID 21289184
- [this protein] up-regulates the activity of HDAC6 by phosphorylation at Ser22. PMID 20520769
- [this protein] stabilizes IFNGR1 by phosphorylation. PMID 28883123
- [this protein] up-regulates the activity of IRF3 by phosphorylation. PMID 23685991
- [this protein] up-regulates KAT5 by phosphorylation at Ser86. PMID 21658600
- [this protein] up-regulates the activity of KDM1A by phosphorylation at Ser683. PMID 27501329
- [this protein] up-regulates the activity of KLF6 by phosphorylation. PMID 23085750
- [this protein] up-regulates the activity of LRP6 by phosphorylation at Ser1490; acting in [this protein]/Axin/APC. PMID 16341017
- [this protein] up-regulates MAF by phosphorylation. PMID 18042454
- [this protein] up-regulates the activity of MAFA by phosphorylation at Ser61, Thr57, Thr53, Ser49. PMID 18042454
- [this protein] up-regulates MAFB by phosphorylation. PMID 18042454
- [this protein] up-regulates the activity of MAP3K11 by phosphorylation at Ser793, Ser789. PMID 17711861, PMID 20005250
- [this protein] up-regulates the activity of MARK2 by phosphorylation at Ser212. PMID 16257959
- [this protein] stabilizes MITF by phosphorylation at Ser405, Ser419. PMID 25605940
- [this protein] up-regulates the activity of MITF by phosphorylation at Ser405. PMID 10587587, PMID 21873430
- [this protein] up-regulates the activity of MYO1C by phosphorylation. PMID 24901984
- [this protein] stabilizes NFKB1 by phosphorylation at Ser907, Ser903. PMID 12871932
- [this protein] up-regulates the activity of NIFK by phosphorylation at Thr234. PMID 16244663
- [this protein] up-regulates NOTCH1 by phosphorylation. PMID 12123574
- [this protein] up-regulates NR1D1 by phosphorylation at Ser59, Ser55. PMID 16484495
- [this protein] up-regulates NfKb-p65/p50 (complex) by phosphorylation. PMID 17183360, PMID 16407239
- [this protein] up-regulates the activity of OGT by phosphorylation at Ser3, Ser4. PMID 23395175
- [this protein] up-regulates the activity of OSBP2 by phosphorylation. PMID 30925160
- [this protein] up-regulates the quantity of PAX3 by phosphorylation at Ser205, Ser197, Ser201. PMID 22679108
- [this protein] up-regulates the activity of PPIF by phosphorylation at Ser191. PMID 32814770
- [this protein] up-regulates the activity of PPP1R2 by phosphorylation at Thr73. PMID 11320080
- [this protein] up-regulates PRKCE by phosphorylation at Ser346. PMID 18604201
- [this protein] up-regulates the activity of RCAN1 by phosphorylation at Ser163. PMID 12063245
- [this protein] up-regulates the activity of RELA by phosphorylation at Thr254. PMID 22761446
- [this protein] up-regulates RELA by phosphorylation at Ser468; target in NfKb-p65/p50. PMID 17183360, PMID 16407239
- [this protein] up-regulates the activity of RPS6K (protein family) by phosphorylation. PMID 33081032
- [this protein] up-regulates the activity of RXRA by phosphorylation at Ser49, Ser66, Ser78. PMID 29137318
- [this protein] up-regulates the activity of SCN8A by phosphorylation at Thr1938. PMID 29642012
- [this protein] up-regulates the activity of SIK1 by phosphorylation. PMID 18348280
- [this protein] up-regulates SPAG5 by phosphorylation at Thr937, Thr978, Thr111, Ser974. PMID 18055457
- [this protein] up-regulates the activity of SRC by phosphorylation at Ser51, Ser493, Ser43. PMID 33388549
- [this protein] up-regulates the activity of STMN3 by phosphorylation at Ser60. PMID 22577147
- [this protein] up-regulates the activity of TP53 by phosphorylation at Ser33. PMID 11483158
- [this protein] up-regulates the activity of TP53BP1 by phosphorylation at Ser166. PMID 29328365
- [this protein] up-regulates the activity of TSC2 by phosphorylation. PMID 16959574
- [this protein] up-regulates the activity of USF1 by phosphorylation at Thr153, Ser186. PMID 21873430
- [this protein] up-regulates the activity of USF2 by phosphorylation at Thr230, Ser155. PMID 25238393
- [this protein] up-regulates the activity of XIAP by phosphorylation at Thr180. PMID 29678905
- [this protein] up-regulates the activity of ZBTB16 by phosphorylation at Ser184, Thr282. PMID 25821988
- [this protein] up-regulates the activity of ZC3HAV1 by phosphorylation at Ser267, Ser271, Ser257. PMID 22514281
- [this protein] down-regulates the activity of AKAP11 by phosphorylation at Thr1136. PMID 26088133
- [this protein] down-regulates the activity of AR by phosphorylation. PMID 14985354
- [this protein] destabilizes AREL1 by phosphorylation at Thr783. PMID 27162139
- [this protein] down-regulates ARNTL by phosphorylation at Thr21, Ser17. PMID 20049328
- [this protein] down-regulates the activity of ATP2A2 by phosphorylation at Ser663. PMID 37291092
- [this protein] down-regulates the activity of AURKA by phosphorylation. PMID 26835416
- [this protein] destabilizes AURKA by phosphorylation at Ser283. PMID 38442201
- [this protein] destabilizes BCL2 by phosphorylation at Ser70. PMID 29107113
- [this protein] destabilizes BLM by phosphorylation at Thr171, Ser175. PMID 26028025
- [this protein] down-regulates CAMKK2 by phosphorylation at Ser133, Ser129, Ser137. PMID 22778263
- [this protein] destabilizes CCND1 by phosphorylation at Thr286; regulator modified by phosphorylation:Ser9. PMID 23552696
- [this protein] down-regulates CCND1 by phosphorylation at Thr286. PMID 9832503, PMID 16504004
- [this protein] down-regulates CCND2 by phosphorylation at Thr280. PMID 17486076
- [this protein] down-regulates CCND3 by phosphorylation at Thr283. PMID 16331257
- [this protein] down-regulates CCNE1 by phosphorylation at Thr395, Thr77. PMID 14536078
- [this protein] destabilizes CD274 by phosphorylation at Ser184, Thr180. PMID 27572267
- [this protein] down-regulates the quantity of CD274 by phosphorylation. PMID 27572267
- [this protein] represses the expression of CDC25A by phosphorylation at Ser76. PMID 20348946
- [this protein] destabilizes CDKN1A by phosphorylation at Ser114. PMID 17283049
- [this protein] destabilizes CEBPD by phosphorylation. PMID 23575666
- [this protein] down-regulates the activity of CLASP2 by phosphorylation at Ser537, Ser533. PMID 19638411
- [this protein] destabilizes CLOCK by phosphorylation at Ser427. PMID 19946213
- [this protein] down-regulates the activity of CREB3L3 by phosphorylation. PMID 27507854
- [this protein] down-regulates the activity of CTNNB1 by phosphorylation at Thr41, Ser37, Ser33; acting in [this protein]/Axin/APC. PMID 19303846, PMID 16293724, PMID 11955436, PMID 23151663
- [this protein] down-regulates the quantity of CTNND2 by phosphorylation. PMID 20623542
- [this protein] down-regulates the activity of CTPS1 by phosphorylation at Ser571, Ser574, Ser575. PMID 17681942
- [this protein] destabilizes CyclinD/CDK4 (complex) by phosphorylation; regulator modified by phosphorylation:Ser9. PMID 23552696
- [this protein] destabilizes DDIT4 by phosphorylation at Thr23, Thr25. PMID 23717519
- [this protein] destabilizes DEK by phosphorylation at Thr67. PMID 21282377
- [this protein] down-regulates the activity of DNM1L by phosphorylation at Ser693. PMID 23185298
- [this protein] down-regulates the quantity of DNMT1 by phosphorylation. PMID 20093774
- [this protein] down-regulates the activity of DPYSL2 by phosphorylation at Thr514, Ser518, Thr509. PMID 15652488, PMID 25040932
- [this protein] down-regulates the activity of DPYSL3 by phosphorylation at Ser522. PMID 16611631
- [this protein] down-regulates the activity of EIF2B5 by phosphorylation at Ser535, Ser540. PMID 12133000, PMID 11500362
- [this protein] down-regulates EIF2B5 by phosphorylation at Ser540. PMID 18701453
- [this protein] down-regulates the activity of EIF4EBP1 by phosphorylation at Thr46, Thr37. PMID 23584478, PMID 18701453
- [this protein] destabilizes ERG by phosphorylation at Thr180. PMID 32871104
- [this protein] down-regulates the activity of EZH2 by phosphorylation at Thr367, Ser363. PMID 27494834
- [this protein] down-regulates the quantity of FAAP20 by phosphorylation at Ser113. PMID 27232758
- [this protein] down-regulates the activity of FCAR by phosphorylation at Ser284. PMID 30766540
- [this protein] destabilizes FOXM1 by phosphorylation at Ser474. PMID 26912724
- [this protein] destabilizes FOXP3 by phosphorylation at Ser270, Ser274. PMID 27432879
- [this protein] down-regulates the activity of FRAT1 by phosphorylation at Ser188. PMID 16982607
- [this protein] destabilizes GATA6 by phosphorylation at Ser37. PMID 27273097
- [this protein] destabilizes GCM1 by phosphorylation at Ser322. PMID 20855292
- [this protein] destabilizes GFI1 by phosphorylation at Ser94, Ser98. PMID 31289136
- [this protein] destabilizes GLI2 by phosphorylation at Ser832, Ser820, Ser863. PMID 16611981
- [this protein] destabilizes GLI3 by phosphorylation. PMID 11955435, PMID 16885213
- [this protein] down-regulates GPHN by phosphorylation at Ser270. PMID 23408424
- [this protein] down-regulates the activity of GRB14 by phosphorylation at Ser366, Ser358, Ser362. PMID 28130417
- [this protein] down-regulates the activity of GYS1 by phosphorylation at Ser645, Ser649, Ser641, Ser653. PMID 11427888, PMID 6772446, PMID 14593110
- [this protein] down-regulates HDAC4 by phosphorylation at Ser302, Ser298. PMID 21118993
- [this protein] down-regulates the activity of HIF1A by phosphorylation at Ser551. PMID 23210979
- [this protein] down-regulates HNRNPD by phosphorylation at Ser83. PMID 11903055
- [this protein] down-regulates the activity of HNRNPD by phosphorylation at Ser83. PMID 11903055
- [this protein] down-regulates HSF1 by phosphorylation at Ser303. PMID 8940068
- [this protein] down-regulates the activity of HSF1 by phosphorylation at Ser303. PMID 8940068
- [this protein] down-regulates the quantity of IKBKG by phosphorylation. PMID 27929056
- [this protein] destabilizes IL17RA by phosphorylation at Thr780. PMID 26871944
- [this protein] down-regulates the quantity of IL17RA by phosphorylation. PMID 26871944
- [this protein] destabilizes IRS1 by phosphorylation. PMID 20466847
- [this protein] down-regulates the activity of JUN by phosphorylation at Ser249, Thr239, Ser243. PMID 1846781, PMID 16023596
- [this protein] destabilizes JUNB by phosphorylation at Ser251, Thr255. PMID 22710716, PMID 25303440
- [this protein] down-regulates KLF5 by phosphorylation at Ser303. PMID 24398687
- [this protein] down-regulates the activity of MACF1 by phosphorylation at Ser7222, Ser7310, Ser7322, Ser7230, Ser7318, Ser7326, Ser7234, Ser7314, Ser7330. PMID 21295697
- [this protein] down-regulates MAF by phosphorylation. PMID 18042454
- [this protein] destabilizes MAFA by phosphorylation at Thr53, Ser49, Thr57, Ser61. PMID 18042454
- [this protein] down-regulates MAFB by phosphorylation. PMID 18042454
- [this protein] down-regulates MAML1 by phosphorylation. PMID 19740771
- [this protein] down-regulates the activity of MAP1B by phosphorylation. PMID 25040932
- [this protein] down-regulates the activity of MAPT by phosphorylation at Thr522, Thr548, Ser512, Ser717, Ser515, Ser519, Thr529, Ser721, Ser713, Thr534, Ser516, Thr498, Ser531. PMID 12387894, PMID 9771888, PMID 9832145
- [this protein] down-regulates MAPT by phosphorylation at Ser396, Ser400, Ser519, Ser516, Thr534, Ser579, Thr548, Ser721, Thr522. PMID 20679343, PMID 21443865, PMID 17078951, PMID 20308788, PMID 21215781, PMID 9771888
- [this protein] down-regulates the activity of MARK2 by phosphorylation at Ser212. PMID 18424437
- [this protein] down-regulates MCL1 by phosphorylation at Ser159. PMID 16543145
- [this protein] destabilizes MCL1 by phosphorylation at Ser159. PMID 16543145
- [this protein] destabilizes MITF by phosphorylation. PMID 33875769
- [this protein] down-regulates MNX1 by phosphorylation at Ser79, Ser77. PMID 24425879
- [this protein] down-regulates the activity of MUC1 by phosphorylation at Ser1227. PMID 9819408
- [this protein] destabilizes MYC by phosphorylation at Thr58. PMID 11018017, PMID 16023596, PMID 14563837
- [this protein] destabilizes MYCN by phosphorylation at Thr58. PMID 20530674
- [this protein] down-regulates the activity of MYOCD by phosphorylation at Ser463, Ser638, Ser451, Ser634, Ser626, Ser455, Ser459, Ser630. PMID 16141410
- [this protein] down-regulates NACA by phosphorylation at Thr2022. PMID 15005626
- [this protein] down-regulates the activity of NBR1 by phosphorylation at Thr586. PMID 24879152
- [this protein] down-regulates NEB by phosphorylation. PMID 21798082
- [this protein] down-regulates NEFH by phosphorylation at Ser503. PMID 12130654
- [this protein] down-regulates the activity of NFATC1 by phosphorylation. PMID 18675800
- [this protein] down-regulates NFATC2 by phosphorylation. PMID 15276472
- [this protein] down-regulates NFE2L1 by phosphorylation at Ser379. PMID 23623971
- [this protein] down-regulates the activity of NFKB2 by phosphorylation at Ser711, Ser707. PMID 26999213
- [this protein] down-regulates the activity of NOTCH2 by phosphorylation at Ser2070, Thr2068, Ser2093, Thr2074. PMID 12794074
- [this protein] down-regulates the activity of NR3C1 by phosphorylation at Ser404. PMID 18838540
- [this protein] down-regulates the quantity of PDX1 by phosphorylation at Ser268, Ser272, Ser61, Ser66. PMID 19833727, PMID 16407209
- [this protein] destabilizes PGR by phosphorylation at Ser554. PMID 23880761
- [this protein] destabilizes PHLPP1 by phosphorylation at Thr1363, Ser1359. PMID 19797085
- [this protein] down-regulates PHLPP1 by phosphorylation at Ser1359. PMID 19797085
- [this protein] destabilizes PIAS1 by phosphorylation at Ser13, Ser17. PMID 26157031
- [this protein] down-regulates the quantity of PPARGC1A by phosphorylation. PMID 25118933
- [this protein] down-regulates the activity of PSEN1 by phosphorylation at Ser353, Ser357; acting in [this protein]/Axin/APC. PMID 17360711
- [this protein] down-regulates the activity of PTEN by phosphorylation at Thr366. PMID 16107342
- [this protein] down-regulates the quantity of PTPN1 by phosphorylation. PMID 21554241
- [this protein] destabilizes PTTG1 by phosphorylation at Ser184, Ser183. PMID 21757741
- [this protein] down-regulates the activity of PTTG1 by phosphorylation. PMID 21757741
- [this protein] down-regulates RBM38 by phosphorylation at Ser195. PMID 24142875
- [this protein] destabilizes RICTOR by phosphorylation at Thr1695. PMID 25897075
- [this protein] down-regulates the activity of ROR2 by phosphorylation at Ser864; acting in [this protein]/Axin/APC. PMID 21078818
- [this protein] down-regulates the activity of RUNX2 by phosphorylation. PMID 17786208
- [this protein] down-regulates the activity of SCN2A by phosphorylation at Thr1966. PMID 32599005
- [this protein] down-regulates SFPQ by phosphorylation at Thr687. PMID 20932480
- [this protein] destabilizes SIGIRR by phosphorylation at Thr372. PMID 33400290
- [this protein] down-regulates SMAD1 by phosphorylation. PMID 18045539
- [this protein] destabilizes SMAD3 by phosphorylation at Thr66. PMID 18172167
- [this protein] destabilizes SMAD4 by phosphorylation at Thr273, Thr269, Thr265. PMID 25373906
- [this protein] down-regulates SNAI1 by phosphorylation at Ser104, Ser119, Ser100, Ser107, Ser115, Ser111, Ser96. PMID 20305697, PMID 15448698
- [this protein] down-regulates the activity of SNAI2 by phosphorylation. PMID 23851495
- [this protein] down-regulates SNCAIP by phosphorylation at Ser556. PMID 16174773
- [this protein] down-regulates the quantity of SOX10 by phosphorylation. PMID 26461473
- [this protein] down-regulates the activity of SOX9 by phosphorylation at Thr236. PMID 27566146
- [this protein] destabilizes SPI1 by phosphorylation at Ser41, Ser140. PMID 33188146
- [this protein] down-regulates the activity of SRC by phosphorylation at Ser493, Ser43. PMID 33388549
- [this protein] destabilizes SREBF1 by phosphorylation at Ser434, Thr426, Ser430. PMID 19126544, PMID 16825193
- [this protein] destabilizes STAT2 by phosphorylation at Ser381, Thr385, Ser393. PMID 31843895
- [this protein] down-regulates the activity of STK38 by phosphorylation at Thr7, Ser6. PMID 22142472
- [this protein] destabilizes TCAP by phosphorylation at Ser157. PMID 32937135
- [this protein] destabilizes TOP2A by phosphorylation at Ser1361. PMID 21254166
- [this protein] destabilizes TRAF6 by phosphorylation at Thr266. PMID 30806153
- [this protein] destabilizes UNG by phosphorylation at Ser64, Thr60. PMID 27875297
- [this protein] destabilizes WEE1 by phosphorylation at Ser211. PMID 24817118
- [this protein] destabilizes WT1 by phosphorylation at Ser208. PMID 33184107
- [this protein] destabilizes WWTR1 by phosphorylation at Ser58, Ser62. PMID 22692215
- [this protein] destabilizes ZNF281 by phosphorylation at Ser638. PMID 29179460
- [this protein] destabilizes ZNF322 by phosphorylation at Ser391. PMID 28581525
- [this protein] acts, with unknown effect, on APP by phosphorylation at Thr743. PMID 8764598
- [this protein] acts, with unknown effect, on CABYR by phosphorylation at Ser155, Thr151. PMID 15752768
- [this protein] acts, with unknown effect, on CDX2 by phosphorylation at Ser287, Ser291, Ser283, Ser295. PMID 16027724
- [this protein] acts, with unknown effect, on CTNND1 by phosphorylation at Thr310, Ser252. PMID 12885254
- [this protein] increases the expression of LGALS3 by transcriptional regulation (indirect). PMID 21821001

Regulator: GSK3B
Identifier: P49841
Protein name: Glycogen synthase kinase-3 beta